HGFAC (Homo sapiens): relations recorded in Comparative Toxicogenomics Database

HGFAC is affected by Arsenic [PMID 25304211]; acrylamide [PMID 32763439]; aflatoxin B1 [PMID 27153756]; amiodarone [PMID 19774075]; aristolochic acid A [PMID 33212167]; benzo[a]pyrene [PMID 27901495]; cyclosporin A [PMID 25562108]; hydrogen peroxide [PMID 12419474]; mono(2-ethylhexyl) phthalate [PMID 36695872]; tert-butyl hydroperoxide [PMID 12419474]; urethane [PMID 28818685]; valproic acid [PMID 29154799].